RHEA:69304: (Z)-glucotropeolin + H2O = (Z)-phenyl-N-(sulfonatooxy)methanimidothioate + D-glucose + H(+)

Participants:
- (Z)-glucotropeolin [glucotropeolin(1−)]: CHEBI:58021; formula C14H18NO9S2, charge -1; SMILES O=S(=O)([O-])O/N=C(/Cc1ccccc1)S[C@@H]1O[C@H](CO)[C@@H](O)[C@H](O)[C@H]1O
- H2O [water]: CHEBI:15377; formula H2O, charge 0; SMILES O
- (Z)-phenyl-N-(sulfonatooxy)methanimidothioate: CHEBI:183061; formula C8H7NO4S2, charge -2; SMILES O=S(=O)([O-])O/N=C(\[S-])Cc1ccccc1
- D-glucose [D-glucopyranose]: CHEBI:4167; formula C6H12O6, charge 0; SMILES OC[C@H]1OC(O)[C@H](O)[C@@H](O)[C@@H]1O
- H(+) [hydron]: CHEBI:15378; formula H, charge 1; SMILES [H+]
Reaction SMILES (left to right): O=S(=O)([O-])O/N=C(/CC1=CC=CC=C1)S[C@@H]1O[C@H](CO)[C@@H](O)[C@H](O)[C@H]1O.[H]O[H]>>O=S(=O)([O-])O/N=C(\[S-])CC1=CC=CC=C1.OC[C@H]1OC(O)[C@H](O)[C@@H](O)[C@@H]1O.[H+]
Status: approved, chemically balanced.
Cross-references: MetaCyc RXN-12024
Specific form of: a (Z)-glucosinolate + H2O = a (Z)-N-(sulfonatooxy)alkanimidothioate + D-glucose + H(+) (RHEA:69220)

Literature: PMID:19224919
